Axon guidance mediated by netrin

Organism: multiple species (generic pathway)
Source: PANTHER Pathway P00009

Axons are guided along specific pathways by attractive and repulsive cues during the establishment of the nervous system network. Netrin is one these cues. Netrin is a chemoattractant to axon growth cones through the receptors DCC and UNC-5. However, after axonal growth cones cross the nervous system midline, they change their responsiveness to midline guidance cues: they become repelled by the repellent Slit and simultaneously lose responsiveness to the attractant netrin. This is large due to the activation of the Slit receptor Roundabout silences the attractive effect of netrin-1.
Medline=12471249
Medline=12677003
Medline=14682358
PMID: 12471249
PMID: 12677003
PMID: 14682358

Outcomes:
- Cytoskeletal dynamics: activated by: NFAT {active}
- Cytoskeletal dynamics: activated by: Ena {active}
- Cytoskeletal dynamics: activated by: Rac {active}
- Cytoskeletal dynamics: activated by: cdc42 {active}
- Cytoskeletal dynamics: activated by: Phospholipase C {active}
- Cytoskeletal dynamics: activated by: Ablim {active}
- Cytoskeletal dynamics: activated by: MAX-1 {active}
- Cytoskeletal dynamics: activated by: Complex (Netrin/UNC-5/ DCC/UNC-40) {active}
- Cytoskeletal dynamics: activated by: PI3K {active}
- transcription: activated by: NFAT {active}

Steps (the source gives no order; links and order are inferred where one step's product is used by another):

Step 1: Heterodimer association
Reaction: Netrin + DCC/UNC-40 → Complex (Netrin/DCC/ UNC-40) {active}
Where:
  Netrin: family of Homo sapiens NTN3, NTNG2, NTN4, NTN1, NTNG1; Bos taurus NTN1, NTNG1, NTN3, NTN4; Canis lupus familiaris NTN3; Ciona intestinalis net1a; Danio rerio ntn1a; Drosophila melanogaster NetB, NetA; Macaca mulatta NTNG1, NTN4; Mus musculus Ntn1, Ntn4, Ntn3, Ntng1; Pan troglodytes NTN4, NTNG1, NTN1, NTNG2, NTN3; Rattus norvegicus Ntn1, Ntn3
  DCC/UNC-40: family of Homo sapiens DCC; Canis lupus familiaris DCC; Macaca mulatta DCC; Monodelphis domestica F7F4D5; Mus musculus Dcc; Pan troglodytes DCC; Rattus norvegicus Dcc
  Complex (Netrin/DCC/ UNC-40) {active} = complex of DCC/UNC-40, Netrin
Next: step 2, step 7, step 3, step 9, step 4, step 5

Step 2: State transition
Reaction: Ena → Ena {active}
Catalyst: Complex (Netrin/DCC/ UNC-40) {active}
Where:
  Ena: family of Homo sapiens VASP; Canis lupus familiaris VASP; Gallus gallus ENAH; Mus musculus Enah, Vasp; Rattus norvegicus Vasp, Enah
Next: Cytoskeletal dynamics

Step 3: State transition
Reaction: PI3K → PI3K {active}
Activated by: Complex (Netrin/DCC/ UNC-40) {active}
Where:
  PI3K: family of Homo sapiens PIK3C2A, PIK3CB, PIK3CG, PIK3R2, PIK3R5, PIK3R3, PIK3CD, PIK3C2B, PIK3CA, PIK3R1; Bos taurus PIK3R3, PIK3CA, PIK3R2, PIK3CB, PIK3R1, PIK3CD, PIK3C2B; Caenorhabditis elegans age-1; Canis lupus familiaris PIK3CG, PIK3R5, PIK3R2, PIK3CA, PIK3R1, PIK3CB, LOC100856339; Drosophila melanogaster Pi3K68D, Pi3K92E; Gallus gallus PIK3CA, PIK3R1; Macaca mulatta PIK3CB, PIK3CG, PIK3R1, PIK3C2A, PIK3R2, PIK3CA, PIK3CD, PIK3R5; Monodelphis domestica PIK3C2B, PIK3R1, PIK3CA, A0A5F8GWH0; Mus musculus Pik3ca, Pik3cg, Pik3r1, Pik3cb, Pik3c2b, Pik3c2a, Pik3cd, Pik3r2, Pik3r3, Pik3c2g; Ornithorhynchus anatinus PIK3R3, PIK3CA, PIK3CB; Pan troglodytes PIK3C2A, PIK3CG, PIK3CA, PIK3CB, PIK3R3, PIK3R2, PIK3R1, PIK3R5; Rattus norvegicus Pik3cb, Pik3c2b, Pik3ca, Pik3r3, Pik3r2, Pik3c2g, Pik3cd, Pik3cg, Pik3c2a; Xenopus tropicalis pik3ca
Next: Cytoskeletal dynamics

Step 4: State transition
Reaction: Phospholipase C → Phospholipase C {active}
Activated by: Complex (Netrin/DCC/ UNC-40) {active}
Where:
  Phospholipase C: family of Homo sapiens PLCG1, PLCG2; Bos taurus PLCG2, PLCG1; Canis lupus familiaris PLCG1, PLCG2; Drosophila melanogaster sl; Macaca mulatta PLCG1, PLCG2; Monodelphis domestica PLCG1, PLCG2; Mus musculus Plcg2, Plcg1; Pan troglodytes PLCG1, PLCG2; Rattus norvegicus Plcg1
Next: Cytoskeletal dynamics

Step 5: State transition
Reaction: NFAT → NFAT {active}
Activated by: Complex (Netrin/DCC/ UNC-40) {active}
Where:
  NFAT: family of Homo sapiens NFATC3, NFATC4, NFATC2; Bos taurus NFATC2, NFATC3; Macaca mulatta NFATC2, NFATC3, NFATC4; Mus musculus Nfatc4, Nfatc3; Pan troglodytes NFATC2, NFATC4, NFATC3; Rattus norvegicus Nfatc3, Nfatc2, Nfatc4
Next: Cytoskeletal dynamics, transcription

Step 6: Heterodimer association
Reaction: Netrin + DCC/UNC-40 + UNC-5 → Complex (Netrin/UNC-5/ DCC/UNC-40) {active}
Where:
  UNC-5: family of Homo sapiens UNC5D, UNC5C, UNC5B; Bos taurus UNC5C, UNC5B, UNC5A, UNC5D; Caenorhabditis briggsae A0AAE9ETU9; Caenorhabditis elegans unc-5; Canis lupus familiaris UNC5B, UNC5D, UNC5C; Gallus gallus UNC5C; Macaca mulatta UNC5B, UNC5A, UNC5D, UNC5C; Monodelphis domestica UNC5C; Mus musculus Unc5a, Unc5d, Unc5b, Unc5c; Pan troglodytes UNC5A, UNC5D, UNC5C; Rattus norvegicus Unc5d, Unc5c, Unc5b, Unc5a
  Complex (Netrin/UNC-5/ DCC/UNC-40) {active} = complex of DCC/UNC-40, UNC-5, Netrin
Next: step 7, step 9, Cytoskeletal dynamics

Step 7: State transition
Reaction: Rac → Rac {active}
Activated by: Complex (Netrin/UNC-5/ DCC/UNC-40) {active} | Complex (Netrin/DCC/ UNC-40) {active}
Where:
  Rac: family of Homo sapiens RAC1, RAC2; Bos taurus RAC2; Branchiostoma floridae LOC118428683; Danio rerio rac3b, rac3a, rac1a, rac1b; Gallus gallus RAC1; Macaca mulatta A0A5F8A3D7; Mus musculus Rac2, Rac1; Rattus norvegicus Rac2, Rac1; Xenopus tropicalis rac1
Next: step 8, Cytoskeletal dynamics

Step 8: State transition
Reaction: Ablim → Ablim {active}
Catalyst: Rac {active}
Where:
  Ablim: family of Homo sapiens ABLIM1; Drosophila melanogaster Unc-115a; Gallus gallus ABLIM1; Pan troglodytes ABLIM1
Next: Cytoskeletal dynamics

Step 9: State transition
Reaction: cdc42 → cdc42 {active}
Activated by: Complex (Netrin/UNC-5/ DCC/UNC-40) {active} | Complex (Netrin/DCC/ UNC-40) {active}
Where:
  cdc42: family of Homo sapiens CDC42, RHOU; Anopheles gambiae Cdc42; Bos taurus RHOU; Branchiostoma floridae LOC118430530; Canis lupus familiaris CDC42; Danio rerio cdc42; Drosophila melanogaster Cdc42; Eremothecium gossypii ATCC 10895 CDC42; Gallus gallus CDC42; Ixodes scapularis LOC120837088; Macaca mulatta CDC42; Monodelphis domestica CDC42; Mus musculus Cdc42, Rhou; Rattus norvegicus Cdc42; Schizosaccharomyces pombe 972h- cdc42; Xenopus tropicalis cdc42
Next: Cytoskeletal dynamics

Step 10: Heterodimer association
Reaction: Netrin + UNC-5 → Complex (UNC-5/Netrin) {active}
Where:
  Complex (UNC-5/Netrin) {active} = complex of UNC-5, Netrin
Next: step 11

Step 11: State transition
Reaction: MAX-1 → MAX-1 {active}
Activated by: Complex (UNC-5/Netrin) {active}
Where:
  MAX-1: family of Caenorhabditis briggsae A0AAE9D2C9; Caenorhabditis elegans max-1
Next: Cytoskeletal dynamics

Step 12: Known transition omitted
Participants: Cytoskeletal dynamics, transcription

Members (30): ABLIM1, CDC42, DCC, NFATC2, NFATC3, NFATC4, NTN1, NTN3, NTN4, NTNG1, NTNG2, PIK3C2A, PIK3C2B, PIK3CA, PIK3CB, PIK3CD, PIK3CG, PIK3R1, PIK3R2, PIK3R3, PIK3R5, PLCG1, PLCG2, RAC1, RAC2, RHOU, UNC5B, UNC5C, UNC5D, VASP